A drug

[Properties]
* Source: Citrus limon
* Component: (Limonene | 1,8-Cineole | cis-beta-Ocimene), beta-Pinene, gamma-Terpinene, Geranial, alpha-Pinene, Sabinene, Myrcene, cis-Citral

[Efficacy]
* Pharmaceutic aid (flavor)

Name of this drug: Lemon oil (NF)
KEGG drug D04686
Also called: Lemon tincture (NF)

[Classification]
* Risk category of Japanese OTC drugs > Third-class OTC drugs > Crude drugs > Lemon oil

[Comment]
* Rutaceae (citrus family) Citrus limon peel
* Obtained by The cold-pressed
* Major component: Limonene, 1,8-Cineole, cis-beta-Ocimene
* Same as: E00240

[Cross-references]
* CAS: 8008-56-8
* PubChem: 47206521
* » Japanese version   » Back
